# probable two-component response regulator (PA4032)

Organism: Pseudomonas aeruginosa PAO1
Location: Cytoplasmic
General function: regulation of transcription, DNA-templated, phosphorelay signal transduction system
Specific function: DNA binding

## Gene Ontology
Function: DNA binding
Process: regulation of transcription, DNA-templated; phosphorelay signal transduction system